Pathway figure: Relationship between ROS production and cancer cell development
Paper: Potential roles of reactive oxygen species derived from chemical substances involved in cancer development in the female reproductive system. Soo-Min Kim, et al. BMB Rep. 2018 Nov;51(11):557-562. PMC6283023, F1

Caption: Relationship between ROS production and cancer cell development. Initiation, the first step among three stages in cancer, maintains the homeostasis of ROS against imbalance of ROS and regulates protein kinases, which have diverse cellular functions. Promotion, the second step, is related to DNA damage and induction of mutations appearing in the cellular signaling pathway. Progression, the third step, appears to activate EMT-related genes and other intracellular signaling pathway markers. Therefore, the generation of ROS is crucial to the three developmental stages of cancer; initiation, promotion, and progression.
